Possible Homo sapiens genes, matched automatically to the figure's text: CXCL5, CXCL13, CXCL12, CXCL11, IRAK3, TNIP3, FAS, TNF, NR1H4, AKT1, CD8A, MAPK1, MAPK14, MMP9, ICAM1, CCR5, CD4, CXCL1, CCL2

Caption: Pathway analysis of FXR/NR1H4 gene. Pathway analysis showed FXR in a complex network with significant genes identified from other omics data in our analysis. Blue highlight: Gene expression top features from SVM analysis; Red highlight: Key molecule in immune reaction in CRC (from literature); and Green highlight: Key molecule for serum metabolite bile acid- from literature.
Paper: Genome-wide multi-omics profiling of colorectal cancer identifies immune determinants strongly associated with relapse. Subha Madhavan, et al. Front Genet. 2013;4:236. PMC3834519, F10
Pathway figure: FXR/NR1H4 gene
